Curated chemical-gene interactions, Comparative Toxicogenomics Database (part 11 of 24)
Organism: Homo sapiens

- [NOG protein co-treated with the compound co-treated with dorsomorphin co-treated with 4-(5-benzo(1,3)dioxol-5-yl-4-pyridin-2-yl-1H-imidazol-2-yl)benzamide] results in increased expression of IP6K3 mRNA (PMID 27188386)
- [NOG protein co-treated with the compound co-treated with dorsomorphin co-treated with 4-(5-benzo(1,3)dioxol-5-yl-4-pyridin-2-yl-1H-imidazol-2-yl)benzamide] results in decreased expression of IPO5 mRNA (PMID 27188386)
- [NOG protein co-treated with the compound co-treated with dorsomorphin co-treated with 4-(5-benzo(1,3)dioxol-5-yl-4-pyridin-2-yl-1H-imidazol-2-yl)benzamide] results in decreased expression of IPW mRNA (PMID 27188386)
- [NOG protein co-treated with the compound co-treated with dorsomorphin co-treated with 4-(5-benzo(1,3)dioxol-5-yl-4-pyridin-2-yl-1H-imidazol-2-yl)benzamide] results in decreased expression of IQCH mRNA (PMID 27188386)
- [NOG protein co-treated with the compound co-treated with dorsomorphin co-treated with 4-(5-benzo(1,3)dioxol-5-yl-4-pyridin-2-yl-1H-imidazol-2-yl)benzamide] results in increased expression of IQGAP1 mRNA (PMID 27188386)
- [NOG protein co-treated with the compound co-treated with dorsomorphin co-treated with 4-(5-benzo(1,3)dioxol-5-yl-4-pyridin-2-yl-1H-imidazol-2-yl)benzamide] results in decreased expression of IQSEC1 mRNA (PMID 27188386)
- [NOG protein co-treated with the compound co-treated with dorsomorphin co-treated with 4-(5-benzo(1,3)dioxol-5-yl-4-pyridin-2-yl-1H-imidazol-2-yl)benzamide] results in decreased expression of IRAK1BP1 mRNA (PMID 27188386)
- [NOG protein co-treated with the compound co-treated with dorsomorphin co-treated with 4-(5-benzo(1,3)dioxol-5-yl-4-pyridin-2-yl-1H-imidazol-2-yl)benzamide] results in decreased expression of IREB2 mRNA (PMID 27188386)
- [NOG protein co-treated with the compound co-treated with dorsomorphin co-treated with 4-(5-benzo(1,3)dioxol-5-yl-4-pyridin-2-yl-1H-imidazol-2-yl)benzamide] results in increased expression of IRF2BP2 mRNA (PMID 27188386)
- [NOG protein co-treated with the compound co-treated with dorsomorphin co-treated with 4-(5-benzo(1,3)dioxol-5-yl-4-pyridin-2-yl-1H-imidazol-2-yl)benzamide] results in increased expression of IRF6 mRNA (PMID 27188386)
- [NOG protein co-treated with the compound co-treated with dorsomorphin co-treated with 4-(5-benzo(1,3)dioxol-5-yl-4-pyridin-2-yl-1H-imidazol-2-yl)benzamide] results in increased expression of IRF9 mRNA (PMID 27188386)
- [NOG protein co-treated with the compound co-treated with dorsomorphin co-treated with 4-(5-benzo(1,3)dioxol-5-yl-4-pyridin-2-yl-1H-imidazol-2-yl)benzamide] results in increased expression of IRS1 mRNA (PMID 27188386)
- [NOG protein co-treated with the compound co-treated with dorsomorphin co-treated with 4-(5-benzo(1,3)dioxol-5-yl-4-pyridin-2-yl-1H-imidazol-2-yl)benzamide] results in decreased expression of IRX1 mRNA (PMID 27188386)
- [NOG protein co-treated with the compound co-treated with dorsomorphin co-treated with 4-(5-benzo(1,3)dioxol-5-yl-4-pyridin-2-yl-1H-imidazol-2-yl)benzamide] results in increased expression of IRX4 mRNA (PMID 27188386)
- [NOG protein co-treated with the compound co-treated with dorsomorphin co-treated with 4-(5-benzo(1,3)dioxol-5-yl-4-pyridin-2-yl-1H-imidazol-2-yl)benzamide] results in increased expression of ISL1 mRNA (PMID 27188386)
- [NOG protein co-treated with the compound co-treated with dorsomorphin co-treated with 4-(5-benzo(1,3)dioxol-5-yl-4-pyridin-2-yl-1H-imidazol-2-yl)benzamide] results in increased expression of ISL2 mRNA (PMID 27188386)
- [NOG protein co-treated with the compound co-treated with dorsomorphin co-treated with 4-(5-benzo(1,3)dioxol-5-yl-4-pyridin-2-yl-1H-imidazol-2-yl)benzamide] results in decreased expression of IST1 mRNA (PMID 27188386)
- [NOG protein co-treated with the compound co-treated with dorsomorphin co-treated with 4-(5-benzo(1,3)dioxol-5-yl-4-pyridin-2-yl-1H-imidazol-2-yl)benzamide] results in increased expression of ITGA3 mRNA (PMID 27188386)
- [NOG protein co-treated with the compound co-treated with dorsomorphin co-treated with 4-(5-benzo(1,3)dioxol-5-yl-4-pyridin-2-yl-1H-imidazol-2-yl)benzamide] results in decreased expression of ITGA4 mRNA (PMID 27188386)
- [NOG protein co-treated with the compound co-treated with dorsomorphin co-treated with 4-(5-benzo(1,3)dioxol-5-yl-4-pyridin-2-yl-1H-imidazol-2-yl)benzamide] results in increased expression of ITGA8 mRNA (PMID 27188386)
- [NOG protein co-treated with the compound co-treated with dorsomorphin co-treated with 4-(5-benzo(1,3)dioxol-5-yl-4-pyridin-2-yl-1H-imidazol-2-yl)benzamide] results in increased expression of ITGA9 mRNA (PMID 27188386)
- [NOG protein co-treated with the compound co-treated with dorsomorphin co-treated with 4-(5-benzo(1,3)dioxol-5-yl-4-pyridin-2-yl-1H-imidazol-2-yl)benzamide] results in decreased expression of ITGB5 mRNA (PMID 27188386)
- [NOG protein co-treated with the compound co-treated with dorsomorphin co-treated with 4-(5-benzo(1,3)dioxol-5-yl-4-pyridin-2-yl-1H-imidazol-2-yl)benzamide] results in increased expression of ITGB6 mRNA (PMID 27188386)
- [NOG protein co-treated with the compound co-treated with dorsomorphin co-treated with 4-(5-benzo(1,3)dioxol-5-yl-4-pyridin-2-yl-1H-imidazol-2-yl)benzamide] results in increased expression of ITGB8 mRNA (PMID 27188386)
- [NOG protein co-treated with the compound co-treated with dorsomorphin co-treated with 4-(5-benzo(1,3)dioxol-5-yl-4-pyridin-2-yl-1H-imidazol-2-yl)benzamide] results in increased expression of ITIH5 mRNA (PMID 27188386)
- [NOG protein co-treated with the compound co-treated with dorsomorphin co-treated with 4-(5-benzo(1,3)dioxol-5-yl-4-pyridin-2-yl-1H-imidazol-2-yl)benzamide] results in increased expression of ITM2A mRNA (PMID 27188386)
- [NOG protein co-treated with the compound co-treated with dorsomorphin co-treated with 4-(5-benzo(1,3)dioxol-5-yl-4-pyridin-2-yl-1H-imidazol-2-yl)benzamide] results in increased expression of ITM2B mRNA (PMID 27188386)
- [NOG protein co-treated with the compound co-treated with dorsomorphin co-treated with 4-(5-benzo(1,3)dioxol-5-yl-4-pyridin-2-yl-1H-imidazol-2-yl)benzamide] results in increased expression of ITM2C mRNA (PMID 27188386)
- [NOG protein co-treated with the compound co-treated with dorsomorphin co-treated with 4-(5-benzo(1,3)dioxol-5-yl-4-pyridin-2-yl-1H-imidazol-2-yl)benzamide] results in increased expression of ITPKB mRNA (PMID 27188386)
- [NOG protein co-treated with the compound co-treated with dorsomorphin co-treated with 4-(5-benzo(1,3)dioxol-5-yl-4-pyridin-2-yl-1H-imidazol-2-yl)benzamide] results in increased expression of ITPR2 mRNA (PMID 27188386)
- [NOG protein co-treated with the compound co-treated with dorsomorphin co-treated with 4-(5-benzo(1,3)dioxol-5-yl-4-pyridin-2-yl-1H-imidazol-2-yl)benzamide] results in increased expression of ITPRID2 mRNA (PMID 27188386)
- [NOG protein co-treated with the compound co-treated with dorsomorphin co-treated with 4-(5-benzo(1,3)dioxol-5-yl-4-pyridin-2-yl-1H-imidazol-2-yl)benzamide] results in increased expression of ITPRIPL2 mRNA (PMID 27188386)
- [NOG protein co-treated with the compound co-treated with dorsomorphin co-treated with 4-(5-benzo(1,3)dioxol-5-yl-4-pyridin-2-yl-1H-imidazol-2-yl)benzamide] results in decreased expression of JADE1 mRNA (PMID 27188386)
- [NOG protein co-treated with the compound co-treated with dorsomorphin co-treated with 4-(5-benzo(1,3)dioxol-5-yl-4-pyridin-2-yl-1H-imidazol-2-yl)benzamide] results in increased expression of JADE2 mRNA (PMID 27188386)
- [NOG protein co-treated with the compound co-treated with dorsomorphin co-treated with 4-(5-benzo(1,3)dioxol-5-yl-4-pyridin-2-yl-1H-imidazol-2-yl)benzamide] results in increased expression of JAK1 mRNA (PMID 27188386)
- [NOG protein co-treated with the compound co-treated with dorsomorphin co-treated with 4-(5-benzo(1,3)dioxol-5-yl-4-pyridin-2-yl-1H-imidazol-2-yl)benzamide] results in decreased expression of JAK3 mRNA (PMID 27188386)
- [NOG protein co-treated with the compound co-treated with dorsomorphin co-treated with 4-(5-benzo(1,3)dioxol-5-yl-4-pyridin-2-yl-1H-imidazol-2-yl)benzamide] results in increased expression of JAKMIP2 mRNA (PMID 27188386)
- [NOG protein co-treated with the compound co-treated with dorsomorphin co-treated with 4-(5-benzo(1,3)dioxol-5-yl-4-pyridin-2-yl-1H-imidazol-2-yl)benzamide] results in decreased expression of JAKMIP2-AS1 mRNA (PMID 27188386)
- [NOG protein co-treated with the compound co-treated with dorsomorphin co-treated with 4-(5-benzo(1,3)dioxol-5-yl-4-pyridin-2-yl-1H-imidazol-2-yl)benzamide] results in decreased expression of JAM2 mRNA (PMID 27188386)
- [NOG protein co-treated with the compound co-treated with dorsomorphin co-treated with 4-(5-benzo(1,3)dioxol-5-yl-4-pyridin-2-yl-1H-imidazol-2-yl)benzamide] results in increased expression of JMJD1C mRNA (PMID 27188386)
- [NOG protein co-treated with the compound co-treated with dorsomorphin co-treated with 4-(5-benzo(1,3)dioxol-5-yl-4-pyridin-2-yl-1H-imidazol-2-yl)benzamide] results in increased expression of JMJD1C-AS1 mRNA (PMID 27188386)
- [NOG protein co-treated with the compound co-treated with dorsomorphin co-treated with 4-(5-benzo(1,3)dioxol-5-yl-4-pyridin-2-yl-1H-imidazol-2-yl)benzamide] results in increased expression of JPH2 mRNA (PMID 27188386)
- [NOG protein co-treated with the compound co-treated with dorsomorphin co-treated with 4-(5-benzo(1,3)dioxol-5-yl-4-pyridin-2-yl-1H-imidazol-2-yl)benzamide] results in decreased expression of JPH3 mRNA (PMID 27188386)
- [NOG protein co-treated with the compound co-treated with dorsomorphin co-treated with 4-(5-benzo(1,3)dioxol-5-yl-4-pyridin-2-yl-1H-imidazol-2-yl)benzamide] results in decreased expression of JPH4 mRNA (PMID 27188386)
- [NOG protein co-treated with the compound co-treated with dorsomorphin co-treated with 4-(5-benzo(1,3)dioxol-5-yl-4-pyridin-2-yl-1H-imidazol-2-yl)benzamide] results in increased expression of JUN mRNA (PMID 27188386)
- [NOG protein co-treated with the compound co-treated with dorsomorphin co-treated with 4-(5-benzo(1,3)dioxol-5-yl-4-pyridin-2-yl-1H-imidazol-2-yl)benzamide] results in increased expression of KANK4 mRNA (PMID 27188386)
- [NOG protein co-treated with the compound co-treated with dorsomorphin co-treated with 4-(5-benzo(1,3)dioxol-5-yl-4-pyridin-2-yl-1H-imidazol-2-yl)benzamide] results in decreased expression of KAT2B mRNA (PMID 27188386)
- [NOG protein co-treated with the compound co-treated with dorsomorphin co-treated with 4-(5-benzo(1,3)dioxol-5-yl-4-pyridin-2-yl-1H-imidazol-2-yl)benzamide] results in decreased expression of KAT6A mRNA (PMID 27188386)
- [NOG protein co-treated with the compound co-treated with dorsomorphin co-treated with 4-(5-benzo(1,3)dioxol-5-yl-4-pyridin-2-yl-1H-imidazol-2-yl)benzamide] results in decreased expression of KAT7 mRNA (PMID 27188386)
- [NOG protein co-treated with the compound co-treated with dorsomorphin co-treated with 4-(5-benzo(1,3)dioxol-5-yl-4-pyridin-2-yl-1H-imidazol-2-yl)benzamide] results in decreased expression of KATNAL2 mRNA (PMID 27188386)
- [NOG protein co-treated with the compound co-treated with dorsomorphin co-treated with 4-(5-benzo(1,3)dioxol-5-yl-4-pyridin-2-yl-1H-imidazol-2-yl)benzamide] results in increased expression of KATNBL1 mRNA (PMID 27188386)
- [NOG protein co-treated with the compound co-treated with dorsomorphin co-treated with 4-(5-benzo(1,3)dioxol-5-yl-4-pyridin-2-yl-1H-imidazol-2-yl)benzamide] results in decreased expression of KBTBD11 mRNA (PMID 27188386)
- [NOG protein co-treated with the compound co-treated with dorsomorphin co-treated with 4-(5-benzo(1,3)dioxol-5-yl-4-pyridin-2-yl-1H-imidazol-2-yl)benzamide] results in decreased expression of KCNA5 mRNA (PMID 27188386)
- [NOG protein co-treated with the compound co-treated with dorsomorphin co-treated with 4-(5-benzo(1,3)dioxol-5-yl-4-pyridin-2-yl-1H-imidazol-2-yl)benzamide] results in decreased expression of KCNB1 mRNA (PMID 27188386)
- [NOG protein co-treated with the compound co-treated with dorsomorphin co-treated with 4-(5-benzo(1,3)dioxol-5-yl-4-pyridin-2-yl-1H-imidazol-2-yl)benzamide] results in decreased expression of KCNC1 mRNA (PMID 27188386)
- [NOG protein co-treated with the compound co-treated with dorsomorphin co-treated with 4-(5-benzo(1,3)dioxol-5-yl-4-pyridin-2-yl-1H-imidazol-2-yl)benzamide] results in decreased expression of KCND2 mRNA (PMID 27188386)
- [NOG protein co-treated with the compound co-treated with dorsomorphin co-treated with 4-(5-benzo(1,3)dioxol-5-yl-4-pyridin-2-yl-1H-imidazol-2-yl)benzamide] results in increased expression of KCNE3 mRNA (PMID 27188386)
- [NOG protein co-treated with the compound co-treated with dorsomorphin co-treated with 4-(5-benzo(1,3)dioxol-5-yl-4-pyridin-2-yl-1H-imidazol-2-yl)benzamide] results in decreased expression of KCNG3 mRNA (PMID 27188386)
- [NOG protein co-treated with the compound co-treated with dorsomorphin co-treated with 4-(5-benzo(1,3)dioxol-5-yl-4-pyridin-2-yl-1H-imidazol-2-yl)benzamide] results in decreased expression of KCNH5 mRNA (PMID 27188386)
- [NOG protein co-treated with the compound co-treated with dorsomorphin co-treated with 4-(5-benzo(1,3)dioxol-5-yl-4-pyridin-2-yl-1H-imidazol-2-yl)benzamide] results in increased expression of KCNH7 mRNA (PMID 27188386)
- [NOG protein co-treated with the compound co-treated with dorsomorphin co-treated with 4-(5-benzo(1,3)dioxol-5-yl-4-pyridin-2-yl-1H-imidazol-2-yl)benzamide] results in increased expression of KCNIP4 mRNA (PMID 27188386)
- [NOG protein co-treated with the compound co-treated with dorsomorphin co-treated with 4-(5-benzo(1,3)dioxol-5-yl-4-pyridin-2-yl-1H-imidazol-2-yl)benzamide] results in decreased expression of KCNJ12 mRNA (PMID 27188386)
- [NOG protein co-treated with the compound co-treated with dorsomorphin co-treated with 4-(5-benzo(1,3)dioxol-5-yl-4-pyridin-2-yl-1H-imidazol-2-yl)benzamide] results in decreased expression of KCNJ13 mRNA (PMID 27188386)
- [NOG protein co-treated with the compound co-treated with dorsomorphin co-treated with 4-(5-benzo(1,3)dioxol-5-yl-4-pyridin-2-yl-1H-imidazol-2-yl)benzamide] results in increased expression of KCNJ16 mRNA (PMID 27188386)
- [NOG protein co-treated with the compound co-treated with dorsomorphin co-treated with 4-(5-benzo(1,3)dioxol-5-yl-4-pyridin-2-yl-1H-imidazol-2-yl)benzamide] results in increased expression of KCNJ2 mRNA (PMID 27188386)
- [NOG protein co-treated with the compound co-treated with dorsomorphin co-treated with 4-(5-benzo(1,3)dioxol-5-yl-4-pyridin-2-yl-1H-imidazol-2-yl)benzamide] results in decreased expression of KCNJ3 mRNA (PMID 27188386)
- [NOG protein co-treated with the compound co-treated with dorsomorphin co-treated with 4-(5-benzo(1,3)dioxol-5-yl-4-pyridin-2-yl-1H-imidazol-2-yl)benzamide] results in decreased expression of KCNJ4 mRNA (PMID 27188386)
- [NOG protein co-treated with the compound co-treated with dorsomorphin co-treated with 4-(5-benzo(1,3)dioxol-5-yl-4-pyridin-2-yl-1H-imidazol-2-yl)benzamide] results in increased expression of KCNK1 mRNA (PMID 27188386)
- [NOG protein co-treated with the compound co-treated with dorsomorphin co-treated with 4-(5-benzo(1,3)dioxol-5-yl-4-pyridin-2-yl-1H-imidazol-2-yl)benzamide] results in decreased expression of KCNK10 mRNA (PMID 27188386)
- [NOG protein co-treated with the compound co-treated with dorsomorphin co-treated with 4-(5-benzo(1,3)dioxol-5-yl-4-pyridin-2-yl-1H-imidazol-2-yl)benzamide] results in decreased expression of KCNK12 mRNA (PMID 27188386)
- [NOG protein co-treated with the compound co-treated with dorsomorphin co-treated with 4-(5-benzo(1,3)dioxol-5-yl-4-pyridin-2-yl-1H-imidazol-2-yl)benzamide] results in increased expression of KCNMB4 mRNA (PMID 27188386)
- [NOG protein co-treated with the compound co-treated with dorsomorphin co-treated with 4-(5-benzo(1,3)dioxol-5-yl-4-pyridin-2-yl-1H-imidazol-2-yl)benzamide] results in decreased expression of KCNN2 mRNA (PMID 27188386)
- [NOG protein co-treated with the compound co-treated with dorsomorphin co-treated with 4-(5-benzo(1,3)dioxol-5-yl-4-pyridin-2-yl-1H-imidazol-2-yl)benzamide] results in decreased expression of KCNN3 mRNA (PMID 27188386)
- [NOG protein co-treated with the compound co-treated with dorsomorphin co-treated with 4-(5-benzo(1,3)dioxol-5-yl-4-pyridin-2-yl-1H-imidazol-2-yl)benzamide] results in decreased expression of KCNQ1 mRNA (PMID 27188386)
- [NOG protein co-treated with the compound co-treated with dorsomorphin co-treated with 4-(5-benzo(1,3)dioxol-5-yl-4-pyridin-2-yl-1H-imidazol-2-yl)benzamide] results in decreased expression of KCNQ2 mRNA (PMID 27188386)
- [NOG protein co-treated with the compound co-treated with dorsomorphin co-treated with 4-(5-benzo(1,3)dioxol-5-yl-4-pyridin-2-yl-1H-imidazol-2-yl)benzamide] results in decreased expression of KCP mRNA (PMID 27188386)
- [NOG protein co-treated with the compound co-treated with dorsomorphin co-treated with 4-(5-benzo(1,3)dioxol-5-yl-4-pyridin-2-yl-1H-imidazol-2-yl)benzamide] results in increased expression of KCTD1 mRNA (PMID 27188386)
- [NOG protein co-treated with the compound co-treated with dorsomorphin co-treated with 4-(5-benzo(1,3)dioxol-5-yl-4-pyridin-2-yl-1H-imidazol-2-yl)benzamide] results in increased expression of KCTD12 mRNA (PMID 27188386)
- [NOG protein co-treated with the compound co-treated with dorsomorphin co-treated with 4-(5-benzo(1,3)dioxol-5-yl-4-pyridin-2-yl-1H-imidazol-2-yl)benzamide] results in decreased expression of KCTD14 mRNA (PMID 27188386)
- [NOG protein co-treated with the compound co-treated with dorsomorphin co-treated with 4-(5-benzo(1,3)dioxol-5-yl-4-pyridin-2-yl-1H-imidazol-2-yl)benzamide] results in increased expression of KDELR2 mRNA (PMID 27188386)
- [NOG protein co-treated with the compound co-treated with dorsomorphin co-treated with 4-(5-benzo(1,3)dioxol-5-yl-4-pyridin-2-yl-1H-imidazol-2-yl)benzamide] results in decreased expression of KDM2B mRNA (PMID 27188386)
- [NOG protein co-treated with the compound co-treated with dorsomorphin co-treated with 4-(5-benzo(1,3)dioxol-5-yl-4-pyridin-2-yl-1H-imidazol-2-yl)benzamide] results in increased expression of KDM4C mRNA (PMID 27188386)
- [NOG protein co-treated with the compound co-treated with dorsomorphin co-treated with 4-(5-benzo(1,3)dioxol-5-yl-4-pyridin-2-yl-1H-imidazol-2-yl)benzamide] results in decreased expression of KDM4D mRNA (PMID 27188386)
- [NOG protein co-treated with the compound co-treated with dorsomorphin co-treated with 4-(5-benzo(1,3)dioxol-5-yl-4-pyridin-2-yl-1H-imidazol-2-yl)benzamide] results in decreased expression of KDM7A mRNA (PMID 27188386)
- [NOG protein co-treated with the compound co-treated with dorsomorphin co-treated with 4-(5-benzo(1,3)dioxol-5-yl-4-pyridin-2-yl-1H-imidazol-2-yl)benzamide] results in increased expression of KDSR mRNA (PMID 27188386)
- [NOG protein co-treated with the compound co-treated with dorsomorphin co-treated with 4-(5-benzo(1,3)dioxol-5-yl-4-pyridin-2-yl-1H-imidazol-2-yl)benzamide] results in increased expression of KEAP1 mRNA (PMID 27188386)
- [NOG protein co-treated with the compound co-treated with dorsomorphin co-treated with 4-(5-benzo(1,3)dioxol-5-yl-4-pyridin-2-yl-1H-imidazol-2-yl)benzamide] results in increased expression of KHDRBS1 mRNA (PMID 27188386)
- [NOG protein co-treated with the compound co-treated with dorsomorphin co-treated with 4-(5-benzo(1,3)dioxol-5-yl-4-pyridin-2-yl-1H-imidazol-2-yl)benzamide] results in increased expression of KIAA0319 mRNA (PMID 27188386)
- [NOG protein co-treated with the compound co-treated with dorsomorphin co-treated with 4-(5-benzo(1,3)dioxol-5-yl-4-pyridin-2-yl-1H-imidazol-2-yl)benzamide] results in increased expression of KIAA1217 mRNA (PMID 27188386)
- [NOG protein co-treated with the compound co-treated with dorsomorphin co-treated with 4-(5-benzo(1,3)dioxol-5-yl-4-pyridin-2-yl-1H-imidazol-2-yl)benzamide] results in decreased expression of KIAA1549L mRNA (PMID 27188386)
- [NOG protein co-treated with the compound co-treated with dorsomorphin co-treated with 4-(5-benzo(1,3)dioxol-5-yl-4-pyridin-2-yl-1H-imidazol-2-yl)benzamide] results in decreased expression of KICS2 mRNA (PMID 27188386)
- [NOG protein co-treated with the compound co-treated with dorsomorphin co-treated with 4-(5-benzo(1,3)dioxol-5-yl-4-pyridin-2-yl-1H-imidazol-2-yl)benzamide] results in increased expression of KIDINS220 mRNA (PMID 27188386)
- [NOG protein co-treated with the compound co-treated with dorsomorphin co-treated with 4-(5-benzo(1,3)dioxol-5-yl-4-pyridin-2-yl-1H-imidazol-2-yl)benzamide] results in decreased expression of KIF13A mRNA (PMID 27188386)
- [NOG protein co-treated with the compound co-treated with dorsomorphin co-treated with 4-(5-benzo(1,3)dioxol-5-yl-4-pyridin-2-yl-1H-imidazol-2-yl)benzamide] results in decreased expression of KIF15 mRNA (PMID 27188386)
- [NOG protein co-treated with the compound co-treated with dorsomorphin co-treated with 4-(5-benzo(1,3)dioxol-5-yl-4-pyridin-2-yl-1H-imidazol-2-yl)benzamide] results in increased expression of KIF1A mRNA (PMID 27188386)
- [NOG protein co-treated with the compound co-treated with dorsomorphin co-treated with 4-(5-benzo(1,3)dioxol-5-yl-4-pyridin-2-yl-1H-imidazol-2-yl)benzamide] results in decreased expression of KIF21B mRNA (PMID 27188386)
- [NOG protein co-treated with the compound co-treated with dorsomorphin co-treated with 4-(5-benzo(1,3)dioxol-5-yl-4-pyridin-2-yl-1H-imidazol-2-yl)benzamide] results in decreased expression of KIF26A mRNA (PMID 27188386)
- [NOG protein co-treated with the compound co-treated with dorsomorphin co-treated with 4-(5-benzo(1,3)dioxol-5-yl-4-pyridin-2-yl-1H-imidazol-2-yl)benzamide] results in decreased expression of KIF2C mRNA (PMID 27188386)
- [NOG protein co-treated with the compound co-treated with dorsomorphin co-treated with 4-(5-benzo(1,3)dioxol-5-yl-4-pyridin-2-yl-1H-imidazol-2-yl)benzamide] results in decreased expression of KIF5A mRNA (PMID 27188386)
- [NOG protein co-treated with the compound co-treated with dorsomorphin co-treated with 4-(5-benzo(1,3)dioxol-5-yl-4-pyridin-2-yl-1H-imidazol-2-yl)benzamide] results in increased expression of KIFC3 mRNA (PMID 27188386)
- [NOG protein co-treated with the compound co-treated with dorsomorphin co-treated with 4-(5-benzo(1,3)dioxol-5-yl-4-pyridin-2-yl-1H-imidazol-2-yl)benzamide] results in decreased expression of KIRREL2 mRNA (PMID 27188386)
- [NOG protein co-treated with the compound co-treated with dorsomorphin co-treated with 4-(5-benzo(1,3)dioxol-5-yl-4-pyridin-2-yl-1H-imidazol-2-yl)benzamide] results in increased expression of KITLG mRNA (PMID 27188386)
- [NOG protein co-treated with the compound co-treated with dorsomorphin co-treated with 4-(5-benzo(1,3)dioxol-5-yl-4-pyridin-2-yl-1H-imidazol-2-yl)benzamide] results in decreased expression of KIZ mRNA (PMID 27188386)
- [NOG protein co-treated with the compound co-treated with dorsomorphin co-treated with 4-(5-benzo(1,3)dioxol-5-yl-4-pyridin-2-yl-1H-imidazol-2-yl)benzamide] results in decreased expression of KLF11 mRNA (PMID 27188386)
- [NOG protein co-treated with the compound co-treated with dorsomorphin co-treated with 4-(5-benzo(1,3)dioxol-5-yl-4-pyridin-2-yl-1H-imidazol-2-yl)benzamide] results in decreased expression of KLF3-AS1 mRNA (PMID 27188386)
- [NOG protein co-treated with the compound co-treated with dorsomorphin co-treated with 4-(5-benzo(1,3)dioxol-5-yl-4-pyridin-2-yl-1H-imidazol-2-yl)benzamide] results in increased expression of KLF5 mRNA (PMID 27188386)
- [NOG protein co-treated with the compound co-treated with dorsomorphin co-treated with 4-(5-benzo(1,3)dioxol-5-yl-4-pyridin-2-yl-1H-imidazol-2-yl)benzamide] results in increased expression of KLF6 mRNA (PMID 27188386)
- [NOG protein co-treated with the compound co-treated with dorsomorphin co-treated with 4-(5-benzo(1,3)dioxol-5-yl-4-pyridin-2-yl-1H-imidazol-2-yl)benzamide] results in increased expression of KLF9 mRNA (PMID 27188386)
- [NOG protein co-treated with the compound co-treated with dorsomorphin co-treated with 4-(5-benzo(1,3)dioxol-5-yl-4-pyridin-2-yl-1H-imidazol-2-yl)benzamide] results in increased expression of KLHDC7A mRNA (PMID 27188386)
- [NOG protein co-treated with the compound co-treated with dorsomorphin co-treated with 4-(5-benzo(1,3)dioxol-5-yl-4-pyridin-2-yl-1H-imidazol-2-yl)benzamide] results in decreased expression of KLHDC8A mRNA (PMID 27188386)
- [NOG protein co-treated with the compound co-treated with dorsomorphin co-treated with 4-(5-benzo(1,3)dioxol-5-yl-4-pyridin-2-yl-1H-imidazol-2-yl)benzamide] results in decreased expression of KLHL13 mRNA (PMID 27188386)
- [NOG protein co-treated with the compound co-treated with dorsomorphin co-treated with 4-(5-benzo(1,3)dioxol-5-yl-4-pyridin-2-yl-1H-imidazol-2-yl)benzamide] results in increased expression of KLHL14 mRNA (PMID 27188386)
- [NOG protein co-treated with the compound co-treated with dorsomorphin co-treated with 4-(5-benzo(1,3)dioxol-5-yl-4-pyridin-2-yl-1H-imidazol-2-yl)benzamide] results in increased expression of KLHL21 mRNA (PMID 27188386)
- [NOG protein co-treated with the compound co-treated with dorsomorphin co-treated with 4-(5-benzo(1,3)dioxol-5-yl-4-pyridin-2-yl-1H-imidazol-2-yl)benzamide] results in decreased expression of KLHL23 mRNA (PMID 27188386)
- [NOG protein co-treated with the compound co-treated with dorsomorphin co-treated with 4-(5-benzo(1,3)dioxol-5-yl-4-pyridin-2-yl-1H-imidazol-2-yl)benzamide] results in increased expression of KLHL4 mRNA (PMID 27188386)
- [NOG protein co-treated with the compound co-treated with dorsomorphin co-treated with 4-(5-benzo(1,3)dioxol-5-yl-4-pyridin-2-yl-1H-imidazol-2-yl)benzamide] results in increased expression of KLHL5 mRNA (PMID 27188386)
- [NOG protein co-treated with the compound co-treated with dorsomorphin co-treated with 4-(5-benzo(1,3)dioxol-5-yl-4-pyridin-2-yl-1H-imidazol-2-yl)benzamide] results in decreased expression of KLK10 mRNA (PMID 27188386)
- [NOG protein co-treated with the compound co-treated with dorsomorphin co-treated with 4-(5-benzo(1,3)dioxol-5-yl-4-pyridin-2-yl-1H-imidazol-2-yl)benzamide] results in decreased expression of KLK8 mRNA (PMID 27188386)
- [NOG protein co-treated with the compound co-treated with dorsomorphin co-treated with 4-(5-benzo(1,3)dioxol-5-yl-4-pyridin-2-yl-1H-imidazol-2-yl)benzamide] results in increased expression of KLKB1 mRNA (PMID 27188386)
- [NOG protein co-treated with the compound co-treated with dorsomorphin co-treated with 4-(5-benzo(1,3)dioxol-5-yl-4-pyridin-2-yl-1H-imidazol-2-yl)benzamide] results in decreased expression of KMT2A mRNA (PMID 27188386)
- [NOG protein co-treated with the compound co-treated with dorsomorphin co-treated with 4-(5-benzo(1,3)dioxol-5-yl-4-pyridin-2-yl-1H-imidazol-2-yl)benzamide] results in decreased expression of KMT5B mRNA (PMID 27188386)
- [NOG protein co-treated with the compound co-treated with dorsomorphin co-treated with 4-(5-benzo(1,3)dioxol-5-yl-4-pyridin-2-yl-1H-imidazol-2-yl)benzamide] results in decreased expression of KNDC1 mRNA (PMID 27188386)
- [NOG protein co-treated with the compound co-treated with dorsomorphin co-treated with 4-(5-benzo(1,3)dioxol-5-yl-4-pyridin-2-yl-1H-imidazol-2-yl)benzamide] results in decreased expression of KNOP1 mRNA (PMID 27188386)
- [NOG protein co-treated with the compound co-treated with dorsomorphin co-treated with 4-(5-benzo(1,3)dioxol-5-yl-4-pyridin-2-yl-1H-imidazol-2-yl)benzamide] results in increased expression of KPNA1 mRNA (PMID 27188386)
- [NOG protein co-treated with the compound co-treated with dorsomorphin co-treated with 4-(5-benzo(1,3)dioxol-5-yl-4-pyridin-2-yl-1H-imidazol-2-yl)benzamide] results in increased expression of KRT17 mRNA (PMID 27188386)
- [NOG protein co-treated with the compound co-treated with dorsomorphin co-treated with 4-(5-benzo(1,3)dioxol-5-yl-4-pyridin-2-yl-1H-imidazol-2-yl)benzamide] results in increased expression of KRT18 mRNA (PMID 27188386)
- [NOG protein co-treated with the compound co-treated with dorsomorphin co-treated with 4-(5-benzo(1,3)dioxol-5-yl-4-pyridin-2-yl-1H-imidazol-2-yl)benzamide] results in increased expression of KRT19 mRNA (PMID 27188386)
- [NOG protein co-treated with the compound co-treated with dorsomorphin co-treated with 4-(5-benzo(1,3)dioxol-5-yl-4-pyridin-2-yl-1H-imidazol-2-yl)benzamide] results in increased expression of KRT7 mRNA (PMID 27188386)
- [NOG protein co-treated with the compound co-treated with dorsomorphin co-treated with 4-(5-benzo(1,3)dioxol-5-yl-4-pyridin-2-yl-1H-imidazol-2-yl)benzamide] results in increased expression of KRT8 mRNA (PMID 27188386)
- [NOG protein co-treated with the compound co-treated with dorsomorphin co-treated with 4-(5-benzo(1,3)dioxol-5-yl-4-pyridin-2-yl-1H-imidazol-2-yl)benzamide] results in increased expression of KSR1 mRNA (PMID 27188386)
- [NOG protein co-treated with the compound co-treated with dorsomorphin co-treated with 4-(5-benzo(1,3)dioxol-5-yl-4-pyridin-2-yl-1H-imidazol-2-yl)benzamide] results in decreased expression of KSR2 mRNA (PMID 27188386)
- [NOG protein co-treated with the compound co-treated with dorsomorphin co-treated with 4-(5-benzo(1,3)dioxol-5-yl-4-pyridin-2-yl-1H-imidazol-2-yl)benzamide] results in increased expression of KTN1 mRNA (PMID 27188386)

Compound: Phenylmercuric Acetate (MeSH D010662)
